DRAM1: innate immunity interactions
Curated in InnateDB. Organism: Homo sapiens.

- DRAM1 interacts with E2F1 (physical association; DRAM1 dna). chromatin immunoprecipitation assay, epithelial cell, osteosarcoma cell line, PMID 18408756
- E2F4 interacts with DRAM1 (physical association; DRAM1 dna). chromatin immunoprecipitation assay, epithelial cell, osteosarcoma cell line, PMID 18408756